Rnf11: innate immunity interactions
Curated in InnateDB. Organism: Mus musculus.

- Traf2 interacts with Rnf11 (physical association). coimmunoprecipitation, fibroblast, embryonic fibroblast cell line, PMID 20185725; affinity chromatography technology, PMID 20185725
- Traf6 interacts with Rnf11 (physical association). coimmunoprecipitation, fibroblast, embryonic fibroblast cell line, PMID 20185725; affinity chromatography technology, PMID 20185725; affinity chromatography technology, PMID 21765415